EC 2.7.4.23: ribose 1,5-bisphosphate phosphokinase (BRENDA)
Reaction: ATP + alpha-D-ribose 1,5-bisphosphate = ADP + 5-phospho-alpha-D-ribose 1-diphosphate
Class: Transferases > Transferring phosphorus-containing groups > Phosphotransferases with a phosphate group as acceptor
Synonyms: PhnN protein, ribose 1,5-bisphosphokinase
KEGG pathways: Pentose phosphate pathway
MetaCyc pathways: (aminomethyl)phosphonate degradation; glyphosate degradation III

Protein:
- phnN (P16690) (phnN (P16690): K-12 strains; phnN (P16690): phnN); Escherichia coli [Hove-Jensen 2003]

Substrates and products:
- no catalysis with ATP + ribose, ATP + ribose 1-phosphate or ATP + ribose 5-phosphate detected; Escherichia coli [Hove-Jensen 2003]
- ATP + ribose 1,5-bisphosphate -> 5-phospho-alpha-D-ribose 1-diphosphate + ADP; Escherichia coli [Hove-Jensen 2003]

Cofactors:
- GTP cannot act as a phosphoryl donor; Escherichia coli [Hove-Jensen 2003]
- ATP; Escherichia coli [Hove-Jensen 2003]

Specific activity:
- 0.01 µmol/min/mg (acitivity very low in a crude extract of strain HO1088/pTR553 before addition of IPTG); Escherichia coli [Hove-Jensen 2003]
- 0.03 µmol/min/mg (acitivity in a crude extract of strain HO1088/pHO500 after addition of IPTG); Escherichia coli [Hove-Jensen 2003]
- 0.12 µmol/min/mg (acitivity in a crude extract of strain HO1088/pTR553 after addition of IPTG); Escherichia coli [Hove-Jensen 2003]
- 8.3 µmol/min/mg (purified PhnN protein); Escherichia coli [Hove-Jensen 2003]

Molecular weight:
- 21410 Da (calculated from the deduced nucleotide sequence of the allele specifying the histidine-tailed polypeptide); Escherichia coli [Hove-Jensen 2003]
- 23500 Da (gel filtration); Escherichia coli [Hove-Jensen 2003]

Cloning:
- into pSK50-delta A2 and then subcloned into pCAH56 and into pAH126; Escherichia coli [Hove-Jensen 2003]

Purification:
- purification of histidine-tailed ribose 1,5-bisphosphokinase, centrifugation, ultrasonic treatment, application to Co2+-containing Talon metal affinity resin, purified almost to homogeneity; Escherichia coli [Hove-Jensen 2003]

Names used:
- PhnN protein; Escherichia coli [Hove-Jensen 2003]
- ribose 1,5-bisphosphokinase; Escherichia coli [Hove-Jensen 2003]

References:
[Hove-Jensen 2003] Hove-Jensen, B.; Rosenkrantz, T.J.; Haldimann, A.; Wanner, B.L. Escherichia coli phnN, encoding ribose 1,5-bisphosphokinase activity (phosphoribosyl diphosphate forming): dual role in phosphonate degradation and NAD biosynthesis pathways (2003), J. Bacteriol., 185, 2793-2801.